Type: protein
Organism: Homo sapiens

Targets:
1. [this protein] up-regulates the activity of POU3F2 by binding. PMID 9105675
2. [this protein] up-regulates the activity of POU3F3 by binding. PMID 9105675

Regulator: POU3F4
Identifier: P49335
Protein name: POU domain, class 3, transcription factor 4